Conceptual comparison of querying with a gene sequence or its associated phenotypic description
Automated Methods Enable Direct Computation on Phenotypic Descriptions for Novel Candidate Gene Prediction. Ian R. Braun, et al. Front Plant Sci. 2019;10:1629. PMC6965352, F1

Conceptual comparison of querying with a gene sequence or its associated phenotypic description. Genes are shown as white ovals. Methods of searching for related genes are shown as light gray boxes. Gray dashed arrows indicate the path from the query gene to the set of genes that are returned from the search. Solid black arrows indicate relationships between genes in a biological pathway or gene regulatory network. Dashed black arrows indicate relationships between the pathway or network and the resulting phenotype.

Candidate Homo sapiens genes, from OCR of the figure and alias matching: CD48, GRN
